2-hexenal
Rattus norvegicus, Comparative Toxicogenomics Database, MeSH C051750

2-hexenal results in increased expression of mRNA:
- Gsta1, Gsta4 (PMID 9799558)

2-hexenal results in increased expression of protein:
- Gsta4 (PMID 9799558)

Interactions in context:
- [AKR1B8 protein co-treated with NADP] affects the reduction of 2-hexenal (PMID 18845131)
- [2,5-dihydro-2,4,5-trimethylthiazoline co-treated with 3-hexen-1-ol co-treated with 2-hexenal] results in decreased expression of POMC protein (PMID 21515296)
- [3-hexen-1-ol co-treated with 2-hexenal] inhibits the reaction [2,5-dihydro-2,4,5-trimethylthiazoline results in decreased expression of POMC protein] (PMID 21515296)
- [3-hexen-1-ol co-treated with 2-hexenal] results in decreased expression of POMC (PMID 19103229)
- [PTGR1 protein co-treated with NADP] affects the reduction of 2-hexenal (PMID 11524419)
